Pyridoxal-5-phosphate biosynthesis

Organism: multiple species (generic pathway)
Source: PANTHER Pathway P02759

The biosynthesis of the enzyme cofactor pyridoxal-5-phosphate (PLP). PLP is versatile cofactor that is involved in a number of transamination, decarboxylation, synthetic and elimination reactions in metabolism.
Website=www.biocyc.org/Ecoli/Pathways/
Reference: Voet and Voet (textbook) Biochemistry

Steps (the source gives no order; links and order are inferred where one step's product is used by another):

1. State transition
Equation: erythrose-4-phosphate + H2O + NAD → erythronate-4-phosphate + NADH
Catalysed by: Erythrose-4-phosphate dehydrogenase
Where:
  erythronate-4-phosphate = erythrose-4-phosphate
Next: step 2

2. State transition
Equation: NAD + erythronate-4-phosphate → NADH + 3-hydroxy-4-phospho-hydroxy-ketobutryate
Catalysed by: Erythronate-4-phosphate dehydrogenase
Where:
  Erythronate-4-phosphate dehydrogenase: family of Pseudomonas aeruginosa PAO1 pdxB
Next: step 3

3. State transition
Equation: glutamate + 3-hydroxy-4-phospho-hydroxy-ketobutryate → phospho-hydroxy-threonine + ketoglutarate
Catalysed by: Phosphohydroxythreonine aminotransferase
Where:
  Phosphohydroxythreonine aminotransferase: family of Homo sapiens PSAT1; Anopheles gambiae 1275935; Arabidopsis thaliana PSAT2, PSAT1; Bacillus subtilis subsp. subtilis str. 168 serC; Bacteroides thetaiotaomicron VPI-5482 serC; Bos taurus PSAT1; Caenorhabditis briggsae A0AAE9E0V3; Caenorhabditis elegans F26H9.5; Danio rerio psat1; Drosophila melanogaster CG11899; Entamoeba histolytica HM-1:IMSS A0A8U0WQ20; Escherichia coli K-12 serC; Leptospira interrogans serovar Lai str. 56601 serC; Macaca mulatta PSAT1; Methanosarcina acetivorans C2A serC; Mus musculus Psat1; Neurospora crassa OR74A ser-7; Rattus norvegicus Psat1; Rhodopirellula baltica SH 1 serC; Saccharomyces cerevisiae S288C SER1; Schizosaccharomyces pombe 972h- SPAC1F12.07; Streptomyces coelicolor A3(2) serC
Next: step 4

4. State transition
Equation: phospho-hydroxy-threonine + NAD → CO2 + amino-propan-2-one-3-phosphate + NADH
Catalysed by: 4-Hydroxythreonine-4-phosphate dehydrogenase
Next: step 6

5. State transition
Equation: glyceraldehyde-3-phosphate pyruvate + Pyruvate → 1-deoxy-D-xylulose-5-phosphate + CO2
Catalysed by: 1-Deoxyxylulose-5-phosphate synthase
Where:
  1-Deoxyxylulose-5-phosphate synthase: family of Aquifex aeolicus VF5 dxs; Arabidopsis thaliana DXPS3, DXS; Bacillus subtilis subsp. subtilis str. 168 dxs; Chlamydia trachomatis D/UW-3/CX dxs; Chlamydomonas reinhardtii CHLRE_07g356350v5; Deinococcus radiodurans R1 = ATCC 13939 = DSM 20539 dxs; Escherichia coli K-12 dxs; Fusobacterium nucleatum subsp. nucleatum ATCC 25586 C7Y58_10300, dxs; Mycobacterium tuberculosis H37Rv dxs, dxs2; Plasmodium falciparum 3D7 PF3D7_1337200; Pseudomonas aeruginosa PAO1 dxs; Streptomyces coelicolor A3(2) dxs2, dxs1; Synechocystis sp. PCC 6803 substr. Kazusa dxs; Thermotoga maritima MSB8 dxs
Next: step 6

6. State transition
Equation: 1-deoxy-D-xylulose-5-phosphate + amino-propan-2-one-3-phosphate → pyridoxine-5-phosphate
Catalysed by: Pyridoxine-5-phosphate synthase
Next: step 7

7. State transition
Equation: O2 + pyridoxine-5-phosphate → pyridoxal-5-phosphate + H2O2
Catalysed by: Pyridoxine-5-phosphate oxidase
Where:
  Pyridoxine-5-phosphate oxidase: family of Homo sapiens PNPO; Anopheles gambiae 1269333; Arabidopsis thaliana PPOX1; Bos taurus PNPO; Canis lupus familiaris PNPO; Deinococcus radiodurans R1 = ATCC 13939 = DSM 20539 pdxH; Escherichia coli K-12 pdxH; Macaca mulatta PNPO; Mus musculus Pnpo; Mycobacterium tuberculosis H37Rv pdxH; Pan troglodytes PNPO; Pseudomonas aeruginosa PAO1 pdxH; Saccharomyces cerevisiae S288C PDX3; Schizosaccharomyces pombe 972h- SPAC1093.02; Streptomyces coelicolor A3(2) pdxH; Synechocystis sp. PCC 6803 substr. Kazusa pdxH

Members (2): PNPO, PSAT1